Organism: Drosophila melanogaster

Receptors in cell-cell communication lists:
1. arr: listed by FlyPhoneDB, FlyPhoneDB2; WNT signaling pathway; high rank; annotation
2. dally (Division abnormally delayed protein): listed by FlyPhoneDB, FlyPhoneDB2; WNT signaling pathway; high rank; annotation; HEDGEHOG signaling pathway
3. dlp: listed by FlyPhoneDB, FlyPhoneDB2; WNT signaling pathway; high rank; annotation; HEDGEHOG signaling pathway
4. fz (Frizzled): listed by FlyPhoneDB, FlyPhoneDB2; WNT signaling pathway; high rank; annotation
5. fz2 (Frizzled-2): listed by FlyPhoneDB, FlyPhoneDB2; WNT signaling pathway; high rank; annotation
6. fz3 (Frizzled-3): listed by FlyPhoneDB, FlyPhoneDB2; WNT signaling pathway; high rank; annotation
7. fz4 (Frizzled-4): listed by FlyPhoneDB, FlyPhoneDB2; WNT signaling pathway; high rank; annotation
8. Egfr (Epidermal growth factor receptor): listed by FlyPhoneDB2; other; moderate rank; prediction

Ligand: wg
Protein name: Protein wingless